Organism: Fusarium poae DAOMC 252244
Core enzymes: TC (Class1)

Genes, in cluster order
- triC (FPOAC1_011574; XP_044703259.1): transcription factor TriC
- triB (FPOAC1_011574; XP_044703259.1): terpene synthase TriB
- triA (FPOAC1_011575; XP_044703260.1): globin-like oxygenase TriA

References: PMID 36307200, doi:10.1016/S1875-5364(22)60192-4

The cluster makes tricinonoic acid (FunBGCs FBGC00651).